genipin
Rattus norvegicus, Comparative Toxicogenomics Database, MeSH C007834

Genipin results in increased secretion of protein:
- Il6, Tnf (PMID 31671698)

Effects on cell and tissue processes:
- [bis(2-ethylhexyl) 2,3,4,5-tetrabromophthalate affects cellular metabolic process] which results in increased abundance of genipin, in Serum (PMID 38969211)
- genipin affects negative regulation of mitotic cell cycle, in Liver, Cell Line (PMID 31671698)
- genipin results in increased positive regulation of apoptotic process, in Liver, Cell Line (PMID 31671698)
